EC 1.3.1.44: trans-2-enoyl-CoA reductase (NAD+) (BRENDA) (part 1 of 2)
Synonyms: 2-enoyl-reductase, BatG, CaTER, crotonyl-CoA reductase, NAD-linked, enoyl-acyl carrier protein reductase, ENR, FabI, More, Tde_0597, tdTer, TER, trans-2-enoyl-ACP reductase, trans-2-enoyl-ACP(CoA) reductase, trans-2-enoyl-CoA reductase, trans-2-enoyl-CoA reductase, NADH-dependent, trans-2-enoyl-CoA reductases, trans-enoyl-CoA reductase
KEGG pathways: Biosynthesis of secondary metabolites; Butanoate metabolism; Fatty acid elongation; Lysine degradation; Microbial metabolism in diverse environments
MetaCyc pathways: L-leucine degradation IV (reductive Stickland reaction); pyruvate fermentation to butanol II (engineered); pyruvate fermentation to hexanol (engineered)
BRENDA pathways: leucine metabolism

Protein in Treponema denticola: strain ATCC 35405 [Tucci 2007]; fabV (Q73Q47) [Hu 2013, Bond-Watts 2012]; VSY0 [Schadeweg 2016]
Natural substrates and products in Treponema denticola: crotonyl-CoA + NADH => butanoyl-CoA + NAD+ [Hu 2013]
Substrates and products in Treponema denticola: crotonyl-CoA + NADH + H+ -> butyryl-CoA + NAD+ [Tucci 2007, Bond-Watts 2012]; not active with NADPH or hexenoyl-CoA [Tucci 2007]; crotonyl-CoA + NADH -> butanoyl-CoA + NAD+ (high activity toward crotonyl-CoA) [Hu 2013]; hexenoyl-CoA + NADH -> ? + NAD+ (weak activity toward crotonyl-CoA) [Hu 2013]; no activity with butanoyl-CoA [Hu 2013]; (E)-2-hexanoyl-CoA + NADPH -> hexanoyl-CoA + NADP+ [Bond-Watts 2012]; crotonyl-CoA + NADPH -> butanoyl-CoA + NADP+ [Bond-Watts 2012]; crotonyl-CoA + NADPH + H+ -> butyryl-CoA + NADP+ (NADPH is a poor cosubstrate) [Bond-Watts 2012]; trans-2-dodecenoyl-CoA + NADH + H+ -> dodecanoyl-CoA + NAD+ [Bond-Watts 2012]; trans-2-hexenoyl-CoA + NADH + H+ -> hexanoyl-CoA + NAD+ [Bond-Watts 2012]
Cofactors in Treponema denticola: NADH (dependent) [Tucci 2007]; NADH [Hu 2013, Bond-Watts 2012, Schadeweg 2016]; NADH (higher activity toward NADH than NADPH) [Hu 2013]; NADPH (NADH is preferred over NADPH) [Bond-Watts 2012]
Inhibitors (-) in Treponema denticola: crotonoyl-CoA [Tucci 2007]; shows no inhibition by triclosan in a wide range of concentration (0.005-1 mM), or FAD (0.01 mM) [Tucci 2007]; butyryl-CoA [Bond-Watts 2012]; hexanoyl-CoA [Bond-Watts 2012]; lauroyl-CoA [Bond-Watts 2012]
Ki in Treponema denticola: 0.000198 mM for crotonoyl-CoA (in potassium phosphate buffer pH 6.2, at 30°C) [Tucci 2007]; 0.00003 mM for lauroyl-CoA (pH and temperature not specified in the publication, 0.0001 mM inhibitor, mutant I287A) [Bond-Watts 2012]; 0.00006 mM for lauroyl-CoA (mutant I287A, pH not specified in the publication, temperature not specified in the publication) [Bond-Watts 2012]; 0.00006 mM for lauroyl-CoA (pH and temperature not specified in the publication, 0.00025 mM inhibitor, mutant I287A) [Bond-Watts 2012]; 0.0004 mM for lauroyl-CoA (pH and temperature not specified in the publication, 0.0015 mM inhibitor, wild-type) [Bond-Watts 2012]; 0.0005 mM for lauroyl-CoA (wild-type, pH not specified in the publication, temperature not specified in the publication) [Bond-Watts 2012]; 0.0005 mM for lauroyl-CoA (pH and temperature not specified in the publication, 0.001 mM inhibitor, wild-type) [Bond-Watts 2012]; 0.001 mM for lauroyl-CoA (mutant L276A/V277A/F295A, pH not specified in the publication, temperature not specified in the publication) [Bond-Watts 2012]; 0.003 mM for lauroyl-CoA (pH and temperature not specified in the publication, 0.010 mM inhibitor, mutant I287A) [Bond-Watts 2012]; 0.01 mM for lauroyl-CoA (pH and temperature not specified in the publication, 0.005 mM inhibitor, mutant I287A) [Bond-Watts 2012]; 0.05 mM for hexanoyl-CoA (wild-type, pH not specified in the publication, temperature not specified in the publication) [Bond-Watts 2012]; 0.05 mM for hexanoyl-CoA (pH and temperature not specified in the publication, 0.05 mM inhibitor, wild-type) [Bond-Watts 2012]; 0.08 mM for hexanoyl-CoA (pH and temperature not specified in the publication, 0.25 mM inhibitor, wild-type) [Bond-Watts 2012]; 0.4 mM for butyryl-CoA (wild-type, pH not specified in the publication, temperature not specified in the publication) [Bond-Watts 2012]; 0.4 mM for butyryl-CoA (pH and temperature not specified in the publication, 0.5 mM inhibitor, wild-type) [Bond-Watts 2012]
KM in Treponema denticola: 0.0027 mM for crotonoyl-CoA (in potassium phosphate buffer pH 6.2, at 30°C) [Tucci 2007]; 0.0697 mM for NADH (pH 6.2, 25°C) [Hu 2013]; 0.0697 mM for NADH (wild type enzyme, at pH 6.2 and 25°C) [Hu 2013]; 0.0011 mM for trans-2-dodecenoyl-CoA (mutant L276A/V277A/F295A, pH not specified in the publication, temperature not specified in the publication) [Bond-Watts 2012]; 0.003 mM for trans-2-dodecenoyl-CoA (wild-type, pH not specified in the publication, temperature not specified in the publication) [Bond-Watts 2012]; 0.0034 mM for trans-2-hexenoyl-CoA (mutant I287A, pH not specified in the publication, temperature not specified in the publication) [Bond-Watts 2012]; 0.0034 mM for hexanoyl-CoA (pH and temperature not specified in the publication, mutant I287A) [Bond-Watts 2012]; 0.004 mM for trans-2-dodecenoyl-CoA (mutant I287A, pH not specified in the publication, temperature not specified in the publication) [Bond-Watts 2012]; 0.004 mM for 2-dodecenoyl-CoA (pH and temperature not specified in the publication, mutant I287A) [Bond-Watts 2012]; 0.0052 mM for NADH (wild-type, pH not specified in the publication, temperature not specified in the publication) [Bond-Watts 2012]; 0.007 mM for trans-2-hexenoyl-CoA (mutant L276A/V277A, pH not specified in the publication, temperature not specified in the publication) [Bond-Watts 2012]; 0.007 mM for hexanoyl-CoA (pH and temperature not specified in the publication, mutant L276A/V277A) [Bond-Watts 2012]; 0.012 mM for trans-2-hexenoyl-CoA (wild-type, pH not specified in the publication, temperature not specified in the publication) [Bond-Watts 2012]; 0.012 mM for hexanoyl-CoA (pH and temperature not specified in the publication, wild-type) [Bond-Watts 2012]; 0.015 mM for trans-2-hexenoyl-CoA (mutant L276A/V277A/F295A, pH not specified in the publication, temperature not specified in the publication) [Bond-Watts 2012]; 0.015 mM for hexanoyl-CoA (pH and temperature not specified in the publication, mutant L276A/V277A/F295A) [Bond-Watts 2012]; 0.018 mM for trans-2-hexenoyl-CoA (mutant Y370A, pH not specified in the publication, temperature not specified in the publication) [Bond-Watts 2012]; 0.018 mM for hexanoyl-CoA (pH and temperature not specified in the publication, mutant Y370A) [Bond-Watts 2012]; 0.019 mM for trans-2-hexenoyl-CoA (mutant F295A, pH not specified in the publication, temperature not specified in the publication) [Bond-Watts 2012]; 0.019 mM for hexanoyl-CoA (pH and temperature not specified in the publication, mutant F295A) [Bond-Watts 2012]
KM in Treponema denticola: 0.038 mM for trans-2-hexenoyl-CoA (mutant L291A, pH not specified in the publication, temperature not specified in the publication) [Bond-Watts 2012]; 0.038 mM for hexanoyl-CoA (pH and temperature not specified in the publication, mutant L291A) [Bond-Watts 2012]; 0.049 mM for crotonyl-CoA (mutant Y240F, pH not specified in the publication, temperature not specified in the publication) [Bond-Watts 2012]; 0.049 mM for crotonyl-CoA (pH and temperature not specified in the publication, mutant Y240F) [Bond-Watts 2012]; 0.06 mM for crotonyl-CoA (mutant L276A/V277A, pH not specified in the publication, temperature not specified in the publication) [Bond-Watts 2012]; 0.06 mM for crotonyl-CoA (pH and temperature not specified in the publication, mutant L276A/V277A) [Bond-Watts 2012]; 0.07 mM for crotonyl-CoA (wild-type, pH not specified in the publication, temperature not specified in the publication) [Bond-Watts 2012]; 0.07 mM for crotonyl-CoA (pH and temperature not specified in the publication, wild-type) [Bond-Watts 2012]; 0.1 mM for crotonyl-CoA (mutant F295A, pH not specified in the publication, temperature not specified in the publication) [Bond-Watts 2012]; 0.1 mM for crotonyl-CoA (pH and temperature not specified in the publication, mutant F295A) [Bond-Watts 2012]; 0.11 mM for crotonyl-CoA (mutant L291A, pH not specified in the publication, temperature not specified in the publication) [Bond-Watts 2012]; 0.11 mM for crotonyl-CoA (pH and temperature not specified in the publication, mutant L291A) [Bond-Watts 2012]; 0.15 mM for crotonyl-CoA (mutant Y370A, pH not specified in the publication, temperature not specified in the publication) [Bond-Watts 2012]; 0.15 mM for crotonyl-CoA (pH and temperature not specified in the publication, mutant Y370A) [Bond-Watts 2012]; 0.16 mM for crotonyl-CoA (mutant I287A, pH not specified in the publication, temperature not specified in the publication) [Bond-Watts 2012]; 0.16 mM for crotonyl-CoA (pH and temperature not specified in the publication, mutant I287A) [Bond-Watts 2012]; 0.19 mM for NADPH (wild-type, pH not specified in the publication, temperature not specified in the publication) [Bond-Watts 2012]; 0.21 mM for crotonyl-CoA (mutant L276A/V277A/F295A, pH not specified in the publication, temperature not specified in the publication) [Bond-Watts 2012]; 0.21 mM for crotonyl-CoA (pH and temperature not specified in the publication, mutant L276A/V277A/F295A) [Bond-Watts 2012]
kcat in Treponema denticola: 385.9 s-1 for NADH (pH 6.2, 25°C, wild-type) [Hu 2013]; 385.9 s-1 for NADH (wild type enzyme, at pH 6.2 and 25°C) [Hu 2013]; 0.73 s-1 for crotonyl-CoA (mutant Y240F, pH not specified in the publication, temperature not specified in the publication) [Bond-Watts 2012]; 0.73 s-1 for crotonyl-CoA (pH and temperature not specified in the publication, mutant Y240F) [Bond-Watts 2012]; 6 s-1 for trans-2-dodecenoyl-CoA (mutant I287A, pH not specified in the publication, temperature not specified in the publication) [Bond-Watts 2012]; 6 s-1 for 2-dodecenoyl-CoA (pH and temperature not specified in the publication, mutant I287A) [Bond-Watts 2012]; 7.1 s-1 for crotonyl-CoA (mutant I287A, pH not specified in the publication, temperature not specified in the publication) [Bond-Watts 2012]; 7.1 s-1 for crotonyl-CoA (pH and temperature not specified in the publication, mutant I287A) [Bond-Watts 2012]; 15.3 s-1 for trans-2-hexenoyl-CoA (mutant I287A, pH not specified in the publication, temperature not specified in the publication) [Bond-Watts 2012]; 15.3 s-1 for hexanoyl-CoA (pH and temperature not specified in the publication, mutant I287A) [Bond-Watts 2012]; 15.6 s-1 for crotonyl-CoA (mutant L276A/V277A, pH not specified in the publication, temperature not specified in the publication) [Bond-Watts 2012]; 15.6 s-1 for crotonyl-CoA (pH and temperature not specified in the publication, mutant L276A/V277A) [Bond-Watts 2012]; 18.9 s-1 for crotonyl-CoA (mutant L276A/V277A/F295A, pH not specified in the publication, temperature not specified in the publication) [Bond-Watts 2012]; 18.9 s-1 for crotonyl-CoA (pH and temperature not specified in the publication, mutant L276A/V277A/F295A) [Bond-Watts 2012]; 19 s-1 for trans-2-hexenoyl-CoA (mutant L276A/V277A, pH not specified in the publication, temperature not specified in the publication) [Bond-Watts 2012]; 19 s-1 for hexanoyl-CoA (pH and temperature not specified in the publication, mutant L276A/V277A) [Bond-Watts 2012]; 22.4 s-1 for trans-2-hexenoyl-CoA (mutant L276A/V277A/F295A, pH not specified in the publication, temperature not specified in the publication) [Bond-Watts 2012]; 22.4 s-1 for hexanoyl-CoA (pH and temperature not specified in the publication, mutant L276A/V277A/F295A) [Bond-Watts 2012]; 24 s-1 for trans-2-dodecenoyl-CoA (mutant L276A/V277A/F295A, pH not specified in the publication, temperature not specified in the publication) [Bond-Watts 2012]; 24 s-1 for 2-dodecenoyl-CoA (pH and temperature not specified in the publication, mutant L276A/V277A/F295A) [Bond-Watts 2012]
kcat in Treponema denticola: 37 s-1 for crotonyl-CoA (mutant L291A, pH not specified in the publication, temperature not specified in the publication) [Bond-Watts 2012]; 37 s-1 for crotonyl-CoA (pH and temperature not specified in the publication, mutant L291A) [Bond-Watts 2012]; 48 s-1 for trans-2-hexenoyl-CoA (mutant Y370A, pH not specified in the publication, temperature not specified in the publication) [Bond-Watts 2012]; 48 s-1 for hexanoyl-CoA (pH and temperature not specified in the publication, mutant Y370A) [Bond-Watts 2012]; 50 s-1 for trans-2-hexenoyl-CoA (mutant L291A, pH not specified in the publication, temperature not specified in the publication) [Bond-Watts 2012]; 50 s-1 for hexanoyl-CoA (pH and temperature not specified in the publication, mutant L291A) [Bond-Watts 2012]; 64 s-1 for trans-2-hexenoyl-CoA (mutant F295A, pH not specified in the publication, temperature not specified in the publication) [Bond-Watts 2012]; 64 s-1 for hexanoyl-CoA (pH and temperature not specified in the publication, mutant F295A) [Bond-Watts 2012]; 73 s-1 for crotonyl-CoA (mutant F295A, pH not specified in the publication, temperature not specified in the publication) [Bond-Watts 2012]; 73 s-1 for crotonyl-CoA (pH and temperature not specified in the publication, mutant F295A) [Bond-Watts 2012]; 90 s-1 for trans-2-dodecenoyl-CoA (wild-type, pH not specified in the publication, temperature not specified in the publication) [Bond-Watts 2012]; 90 s-1 for 2-dodecenoyl-CoA (pH and temperature not specified in the publication, wild-type) [Bond-Watts 2012]; 91 s-1 for crotonyl-CoA (wild-type, pH not specified in the publication, temperature not specified in the publication) [Bond-Watts 2012]; 91 s-1 for crotonyl-CoA (pH and temperature not specified in the publication, wild-type) [Bond-Watts 2012]; 92 s-1 for crotonyl-CoA (mutant Y370A, pH not specified in the publication, temperature not specified in the publication) [Bond-Watts 2012]; 92 s-1 for crotonyl-CoA (pH and temperature not specified in the publication, mutant Y370A) [Bond-Watts 2012]; 112 s-1 for trans-2-hexenoyl-CoA (wild-type, pH not specified in the publication, temperature not specified in the publication) [Bond-Watts 2012]; 112 s-1 for hexanoyl-CoA (pH and temperature not specified in the publication, wild-type) [Bond-Watts 2012]
kcat/KM in Treponema denticola: 5500 mM-1 s-1 for NADH (pH 6.2, 25°C, wild-type) [Hu 2013]; 5500 mM-1 s-1 for NADH (wild type enzyme, at pH 6.2 and 25°C) [Hu 2013]; 15 mM-1 s-1 for crotonyl-CoA (mutant Y240F, pH not specified in the publication, temperature not specified in the publication) [Bond-Watts 2012]; 15 mM-1 s-1 for crotonyl-CoA (pH and temperature not specified in the publication, mutant Y240F) [Bond-Watts 2012]; 40 mM-1 s-1 for crotonyl-CoA (mutant I287A, pH not specified in the publication, temperature not specified in the publication) [Bond-Watts 2012]; 40 mM-1 s-1 for crotonyl-CoA (pH and temperature not specified in the publication, mutant I287A) [Bond-Watts 2012]; 89 mM-1 s-1 for crotonyl-CoA (mutant L276A/V277A/F295A, pH not specified in the publication, temperature not specified in the publication) [Bond-Watts 2012]; 89 mM-1 s-1 for crotonyl-CoA (pH and temperature not specified in the publication, mutant L276A/V277A/F295A) [Bond-Watts 2012]; 260 mM-1 s-1 for crotonyl-CoA (mutant L276A/V277A, pH not specified in the publication, temperature not specified in the publication) [Bond-Watts 2012]; 260 mM-1 s-1 for crotonyl-CoA (pH and temperature not specified in the publication, mutant L276A/V277A) [Bond-Watts 2012]; 300 mM-1 s-1 for crotonyl-CoA (mutant L291A, pH not specified in the publication, temperature not specified in the publication) [Bond-Watts 2012]; 300 mM-1 s-1 for crotonyl-CoA (pH and temperature not specified in the publication, mutant L291A) [Bond-Watts 2012]; 390 mM-1 s-1 for NADPH (wild-type, pH not specified in the publication, temperature not specified in the publication) [Bond-Watts 2012]; 600 mM-1 s-1 for crotonyl-CoA (mutant Y370A, pH not specified in the publication, temperature not specified in the publication) [Bond-Watts 2012]; 600 mM-1 s-1 for crotonyl-CoA (pH and temperature not specified in the publication, mutant Y370A) [Bond-Watts 2012]; 700 mM-1 s-1 for crotonyl-CoA (mutant F295A, pH not specified in the publication, temperature not specified in the publication) [Bond-Watts 2012]; 700 mM-1 s-1 for crotonyl-CoA (pH and temperature not specified in the publication, mutant F295A) [Bond-Watts 2012]; 1300 mM-1 s-1 for crotonyl-CoA (wild-type, pH not specified in the publication, temperature not specified in the publication) [Bond-Watts 2012]; 1300 mM-1 s-1 for trans-2-hexenoyl-CoA (mutant L291A, pH not specified in the publication, temperature not specified in the publication) [Bond-Watts 2012]; 1300 mM-1 s-1 for hexanoyl-CoA (pH and temperature not specified in the publication, mutant L291A) [Bond-Watts 2012]
kcat/KM in Treponema denticola: 1300 mM-1 s-1 for crotonyl-CoA (pH and temperature not specified in the publication, wild-type) [Bond-Watts 2012]; 1500 mM-1 s-1 for trans-2-hexenoyl-CoA (mutant L276A/V277A/F295A, pH not specified in the publication, temperature not specified in the publication) [Bond-Watts 2012]; 1500 mM-1 s-1 for hexanoyl-CoA (pH and temperature not specified in the publication, mutant L276A/V277A/F295A) [Bond-Watts 2012]; 2000 mM-1 s-1 for trans-2-dodecenoyl-CoA (mutant I287A, pH not specified in the publication, temperature not specified in the publication) [Bond-Watts 2012]; 2000 mM-1 s-1 for 2-dodecenoyl-CoA (pH and temperature not specified in the publication, mutant I287A) [Bond-Watts 2012]; 2700 mM-1 s-1 for trans-2-hexenoyl-CoA (mutant Y370A, pH not specified in the publication, temperature not specified in the publication) [Bond-Watts 2012]; 2700 mM-1 s-1 for hexanoyl-CoA (pH and temperature not specified in the publication, mutant Y370A) [Bond-Watts 2012]; 3000 mM-1 s-1 for trans-2-hexenoyl-CoA (mutant L276A/V277A, pH not specified in the publication, temperature not specified in the publication) [Bond-Watts 2012]; 3000 mM-1 s-1 for hexanoyl-CoA (pH and temperature not specified in the publication, mutant L276A/V277A) [Bond-Watts 2012]; 3400 mM-1 s-1 for trans-2-hexenoyl-CoA (mutant F295A, pH not specified in the publication, temperature not specified in the publication) [Bond-Watts 2012]; 3400 mM-1 s-1 for hexanoyl-CoA (pH and temperature not specified in the publication, mutant F295A) [Bond-Watts 2012]; 4500 mM-1 s-1 for trans-2-hexenoyl-CoA (mutant I287A, pH not specified in the publication, temperature not specified in the publication) [Bond-Watts 2012]; 4500 mM-1 s-1 for hexanoyl-CoA (pH and temperature not specified in the publication, mutant I287A) [Bond-Watts 2012]; 9000 mM-1 s-1 for trans-2-hexenoyl-CoA (wild-type, pH not specified in the publication, temperature not specified in the publication) [Bond-Watts 2012]; 9000 mM-1 s-1 for hexanoyl-CoA (pH and temperature not specified in the publication, wild-type) [Bond-Watts 2012]; 16000 mM-1 s-1 for NADH (wild-type, pH not specified in the publication, temperature not specified in the publication) [Bond-Watts 2012]; 21000 mM-1 s-1 for trans-2-dodecenoyl-CoA (mutant L276A/V277A/F295A, pH not specified in the publication, temperature not specified in the publication) [Bond-Watts 2012]; 21000 mM-1 s-1 for 2-dodecenoyl-CoA (pH and temperature not specified in the publication, mutant L276A/V277A/F295A) [Bond-Watts 2012]
kcat/KM in Treponema denticola: 30000 mM-1 s-1 for trans-2-dodecenoyl-CoA (wild-type, pH not specified in the publication, temperature not specified in the publication) [Bond-Watts 2012]; 30000 mM-1 s-1 for 2-dodecenoyl-CoA (pH and temperature not specified in the publication, wild-type) [Bond-Watts 2012]
Specific activity in Treponema denticola: 43 µmol/min/mg (using crotonoyl-CoA and NADH as substrates, at 30°C) [Tucci 2007]
Variants in Treponema denticola: F295A (mutant shows kinetic behaviour relatively similar to wild-type toward substrates crotonyl-CoA and hexanoyl-CoA) [Bond-Watts 2012]; I287A (mutant shows significant decreased kcat values compared to wild-type, mutant exhibit larger increases in catalytic efficiency on the longer hexanoyl-CoA substrate (versus the crotonyl-CoA substrate) of 100 and 17fold compared to that of the wild type (7fold) suggesting suggest these mutations may increase the accessibility of the longer acyl chain to the active site pocket. Mutant shows a much lower Ki (lauroyl-CoA) than wild-type) [Bond-Watts 2012]; L276A/V277A (mutant shows significant decreased kcat values compared to wild-type) [Bond-Watts 2012]; L276A/V277A/F295A (mutant shows significant decreased kcat values compared to wild-type, mutant exhibit larger increases in catalytic efficiency on the longer hexanoyl-CoA substrate (versus the crotonyl-CoA substrate) of 100 and 17fold compared to that of the wild type (7fold) suggesting suggest these mutations may increase the accessibility of the longer acyl chain to the active site pocket) [Bond-Watts 2012]; L291A (mutant shows kinetic behaviour relatively similar to wild-type toward substrates crotonyl-CoA and hexanoyl-CoA) [Bond-Watts 2012]; Y240F (Y240F mutation leads to a 5000fold decrease in catalytic efficiency compared to wild-type with no significant change in Km) [Bond-Watts 2012]; Y370A (mutant shows kinetic behaviour relatively similar to wild-type toward substrates crotonyl-CoA and hexanoyl-CoA) [Bond-Watts 2012]
Subunits in Treponema denticola: monomer (1 * 44000, SDS-PAGE) [Tucci 2007]; x * 44800, calculated from amino acid sequence [Hu 2013]; monomer [Hu 2013]
Molecular weight in Treponema denticola: 44000 Da (SDS-PAGE) [Tucci 2007]; 44800 Da [Hu 2013]; 44800 Da (calculated from cDNA) [Hu 2013]
pH optimum in Treponema denticola: 6.2 (assay at) [Hu 2013]
Temperature optimum in Treponema denticola: 25 °C (assay at) [Hu 2013]
Crystal structure in Treponema denticola: in complex with NAD+, vapor diffusion method, [Hu 2013]; TdTER is crystallized in complex with NAD+ at 3.0 A resolution [Hu 2013]; crystal structure of tdTer is determined to 2.00 A [Bond-Watts 2012]; to 2.0 A resolution [Bond-Watts 2012]
Cloning in Treponema denticola: expressed in Escherichia coli strain BL21(DE3) [Tucci 2007]; expressed in Escherichia coli as a His-tagged fusion protein [Hu 2013]; expression in Escherichia coli [Bond-Watts 2012]
Purification in Treponema denticola: Ni-NTA agarose column chromatography [Tucci 2007]; using Ni-NTA chromatography [Hu 2013]
Names used in Treponema denticola: TER [Tucci 2007, Hu 2013, Bond-Watts 2012, Schadeweg 2016]; trans-2-enoyl-CoA reductase, NADH-dependent [Tucci 2007]; tdTer [Hu 2013, Bond-Watts 2012]; trans-2-enoyl-CoA reductase [Hu 2013]; trans-2-enoyl-CoA reductases [Hu 2013]; Tde_0597 [Bond-Watts 2012]; trans-enoyl-CoA reductase [Bond-Watts 2012]

Protein in Euglena gracilis: studied in [Inui 1986]; reductase I,II and III [Inui 1984]; TER (Q5EU90) (TER (Q5EU90): mitochondrial precursor) [Hoffmeister 2005]; TER (Q5EU90) [Tomiyama 2019]
Reaction and mechanism in Euglena gracilis: acyl-CoA + NAD+ = trans-didehydroacyl-CoA + NADH + H+ (short chain-length specific) [Inui 1986]
Natural substrates and products in Euglena gracilis: acyl-CoA + NAD+ -> trans-2,3-didehydroacyl-CoA + NADH (contributes to fatty acid synthesis beta-oxidation in mitochondria) [Inui 1986]; enzyme is involved in malonyl-CoA independent lipid synthesis and wax ester fermentation [Hoffmeister 2005]; trans-didehydroacyl-CoA + NAD(P)H -> acyl-CoA + NAD(P)+ (i.e. enoyl-CoA) [Hoffmeister 2005]
Substrates and products in Euglena gracilis: crotonyl-CoA + NADH -> butyryl-CoA + NAD+ (negative cooperativity in the reaction with substrate) [Inui 1986]; crotonyl-CoA + NADH -> butyryl-CoA + NAD+ (reductase I highest activity) [Inui 1984]; reductase isoforms are chain length-specific [Inui 1984]; trans-2-decenoyl-CoA + NADH -> decanoyl-CoA + NAD+ (reductase II: highest activity) [Inui 1984]; trans-2-hexenoyl-CoA + NAD(P)H -> hexanoyl-CoA + NAD(P)+ (reductase III: highest activity, utilizes substrates of chain length C4-C12) [Inui 1984]; trans-2-octenoyl-CoA + NADH -> octanoyl-CoA + NAD+ (reductase II: highest activity) [Inui 1984]; crotonyl-CoA + NAD(P)H -> butyryl-CoA + NAD(P)+ [Hoffmeister 2005]; crotonyl-CoA + NADH + H+ <=> butyryl-CoA + NAD+ [Hoffmeister 2005]; trans-2-hexenoyl-CoA + NAD(P)H -> hexanoyl-CoA + NAD(P)+ [Hoffmeister 2005]
Cofactors in Euglena gracilis: flavin (FAD, riboflavin and FMN increase activity) [Inui 1986]; NADH (sole electron donor) [Inui 1986]; NADH [Inui 1984]; NADPH (enzyme utilizes NADH and NADPH depending on chain length, with NADPH a C-6 substrate is preferred, with NADH a C-8 substrate is preferred) [Inui 1984]; NADH (preferred, 2-3fold higher activity compared to NADPH) [Hoffmeister 2005]; NADH (about two-to threefold higher specific activites with NADH over NADPH) [Hoffmeister 2005]; NADPH (2-3fold lower activity compared to the preferred NADH) [Hoffmeister 2005]; NADPH (about two-to threefold higher specific activites with NADH over NADPH) [Hoffmeister 2005]
Inhibitors (-) in Euglena gracilis: Co2+ (only after preincubation with cation) [Inui 1986]; KCN (protection by FAD) [Inui 1986]; Mn2+ (only after preincubation with cation) [Inui 1986]; N-ethylmaleimide (protection by FAD) [Inui 1986]; Ni2+ (only after preincubation with cation) [Inui 1986]; p-chloromercuribenzoate (protection by FAD) [Inui 1986]; Zn2+ (only after preincubation with cation) [Inui 1986]
KM in Euglena gracilis: 0.068 mM for crotonyl-CoA (pH 6.2, 30°C) [Hoffmeister 2005]; 0.068 mM for crotonyl-CoA (recombinant enzyme, pH 6.2, 30°C, with NADH as cofactor) [Hoffmeister 2005]; 0.091 mM for trans-2-hexenoyl-CoA (pH 6.2, 30°C) [Hoffmeister 2005]; 0.091 mM for trans-2-hexenoyl-CoA (recombinant enzyme, pH 6.2, 30°C, with NADH as cofactor) [Hoffmeister 2005]; 0.109 mM for Biochanin A (recombinant enzyme, pH 6.2, 30°C, with crotonyl-CoA as substrate) [Hoffmeister 2005]; 0.109 mM for Biochanin A (cosubstrate crotonyl-CoA, pH 6.2, 30°C) [Hoffmeister 2005]; 0.119 mM for NADPH (recombinant enzyme, pH 6.2, 30°C, with crotonyl-CoA as substrate) [Hoffmeister 2005]; 0.119 mM for NADPH (cosubstrate crotonyl-CoA, pH 6.2, 30°C) [Hoffmeister 2005]
Specific activity in Euglena gracilis: 0.002 µmol/min/mg [Inui 1986]; 0.078 µmol/min/mg (mitochondria, anaerobic conditions, substrates crotonyl-CoA and NADH) [Hoffmeister 2005]; 0.086 µmol/min/mg (mitochondria, aerobic conditions, substrates crotonyl-CoA and NADH) [Hoffmeister 2005]; 0.37 µmol/min/mg (purified recombinant enzyme, substrates trans-hexenoyl-CoA and NADPH) [Hoffmeister 2005]; 0.66 µmol/min/mg (purified recombinant enzyme, substrates crotonyl-CoA and NADPH) [Hoffmeister 2005]; 1.45 µmol/min/mg (purified recombinant enzyme, substrates trans-hexenoyl-CoA and NADH) [Hoffmeister 2005]; 1.65 µmol/min/mg (purified recombinant enzyme, substrates crotonyl-CoA and NADH) [Hoffmeister 2005]; 3.88 µmol/min/mg (pH 6.2, 30°C) [Hoffmeister 2005]; 3.88 µmol/min/mg (purified native enzyme, substrate crotonyl-CoA and NADH) [Hoffmeister 2005]
Function in Euglena gracilis: physiological function (the enzyme (EgTER1) is involved in the greening process. It is dispensable for wax ester production under anaerobic conditions) [Tomiyama 2019]
Localisation in Euglena gracilis: mitochondrion [Inui 1986, Inui 1984, Hoffmeister 2005]
Source tissue in Euglena gracilis: enzyme is expressed under aerobic and anaerobic conditions [Hoffmeister 2005]
Subunits in Euglena gracilis: dimer (1 * 15000 + 1 * 25000, SDS-PAGE) [Inui 1986]; monomer (1 * 44000, SDS-PAGE) [Hoffmeister 2005]; monomer (1 x 44000, SDS-PAGE) [Hoffmeister 2005]
Molecular weight in Euglena gracilis: 15000 Da (1 * 15000 + 1 * 25000, SDS-PAGE) [Inui 1986]; 25000 Da (1 * 15000 + 1 * 25000, SDS-PAGE) [Inui 1986]; 39000 Da (gel filtration) [Inui 1986]; 44000 Da (gel filtration) [Hoffmeister 2005]
pH optimum in Euglena gracilis: 6.2 [Inui 1986]; 6.2 (assay at) [Hoffmeister 2005]
pH range in Euglena gracilis: 5.2-7 (less than 50% of maximal activity above pH 7.0 and below pH 5.2) [Inui 1986]
Temperature optimum in Euglena gracilis: 30 °C (at pH 6.2) [Inui 1986]; 30 °C (assay at) [Hoffmeister 2005]
Cloning in Euglena gracilis: phage library screening, DNA and amino acid sequence determination and analysis, phylogenetic analysis, functional expression as His-tagged enzyme in Escherichia coli [Hoffmeister 2005]
Purification in Euglena gracilis: native enzyme 1687fold to homogeneity in several steps, recombinant His-tagged enzyme from Escherichia coli by affinity chromatography [Hoffmeister 2005]
Names used in Euglena gracilis: TER [Hoffmeister 2005]; trans-2-enoyl-CoA reductase [Hoffmeister 2005]; EgTER1 [Tomiyama 2019]

Protein in Clostridium acetobutylicum: fabV (Q97LU2) [Hu 2013]
Natural substrates and products in Clostridium acetobutylicum: crotonyl-CoA + NADH => butanoyl-CoA + NAD+ [Hu 2013]
Substrates and products in Clostridium acetobutylicum: crotonyl-CoA + NADH -> butanoyl-CoA + NAD+ [Hu 2013]; crotonyl-CoA + NADPH -> butanoyl-CoA + NADP+ [Hu 2013]; no activity with butanoyl-CoA [Hu 2013]
Cofactors in Clostridium acetobutylicum: NADH [Hu 2013]; NADH (higher activity toward NADH than NADPH) [Hu 2013]
KM in Clostridium acetobutylicum: 0.0316 mM for NADH (pH 6.2, 25°C, mutant F11K) [Hu 2013]; 0.0316 mM for NADH (mutant enzyme F11K, at pH 6.2 and 25°C) [Hu 2013]; 0.1054 mM for NADH (pH 6.2, 25°C) [Hu 2013]; 0.1054 mM for NADH (wild type enzyme, at pH 6.2 and 25°C) [Hu 2013]; 0.129 mM for NADH (pH 6.2, 25°C, mutant Y225A) [Hu 2013]; 0.1299 mM for NADH (mutant enzyme Y225A, at pH 6.2 and 25°C) [Hu 2013]; 0.132 mM for NADH (pH 6.2, 25°C, mutant K245A) [Hu 2013]; 0.1323 mM for NADH (mutant enzyme K245A, at pH 6.2 and 25°C) [Hu 2013]
kcat in Clostridium acetobutylicum: 2.3 s-1 for NADH (pH 6.2, 25°C, mutant Y225A) [Hu 2013]; 2.3 s-1 for NADH (mutant enzyme Y225A, at pH 6.2 and 25°C) [Hu 2013]; 16.5 s-1 for NADH (pH 6.2, 25°C, mutant F11K) [Hu 2013]; 16.5 s-1 for NADH (mutant enzyme F11K, at pH 6.2 and 25°C) [Hu 2013]; 23.6 s-1 for NADH (pH 6.2, 25°C, mutant K245A) [Hu 2013]; 23.6 s-1 for NADH (mutant enzyme K245A, at pH 6.2 and 25°C) [Hu 2013]; 28.2 s-1 for NADH (pH 6.2, 25°C, wild-type) [Hu 2013]; 28.2 s-1 for NADH (wild type enzyme, at pH 6.2 and 25°C) [Hu 2013]
kcat/KM in Clostridium acetobutylicum: 18 mM-1 s-1 for NADH (pH 6.2, 25°C, mutant Y225A) [Hu 2013]; 18 mM-1 s-1 for NADH (mutant enzyme Y225A, at pH 6.2 and 25°C) [Hu 2013]; 180 mM-1 s-1 for NADH (pH 6.2, 25°C, mutant K245A) [Hu 2013]; 180 mM-1 s-1 for NADH (mutant enzyme K245A, at pH 6.2 and 25°C) [Hu 2013]; 270 mM-1 s-1 for NADH (pH 6.2, 25°C, wild-type) [Hu 2013]; 270 mM-1 s-1 for NADH (wild type enzyme, at pH 6.2 and 25°C) [Hu 2013]; 520 mM-1 s-1 for NADH (pH 6.2, 25°C, mutant F11K) [Hu 2013]; 520 mM-1 s-1 for NADH (mutant enzyme F11K, at pH 6.2 and 25°C) [Hu 2013]
Variants in Clostridium acetobutylicum: F11K (kcat slightly decreased compared to wild-type, Km (NADH) decreased compared to wild-type) [Hu 2013]; F11K (the mutant shows 198% activity compared to the wild type enzyme) [Hu 2013]; K244A (inactive) [Hu 2013]; K244A (mutant shows no activity) [Hu 2013]; K245A (kcat slightly decreased compared to wild-type, Km (NADH) increased compared to wild-type) [Hu 2013]; K245A (the mutant shows 67 activity compared to the wild type enzyme) [Hu 2013]; Y225A (kcat highly decreased compared to wild-type, Km (NADH) increased compared to wild-type) [Hu 2013]; Y225A (the mutant shows 6.7 activity compared to the wild type enzyme) [Hu 2013]; Y235F (inactive) [Hu 2013]; Y235F (mutant shows no activity) [Hu 2013]
Subunits in Clostridium acetobutylicum: x * 45700, calculated from amino acid sequence [Hu 2013]; monomer [Hu 2013]
Molecular weight in Clostridium acetobutylicum: 45700 Da (calculated from cDNA) [Hu 2013]
pH optimum in Clostridium acetobutylicum: 6.2 (assay at) [Hu 2013]
Temperature optimum in Clostridium acetobutylicum: 25 °C (assay at) [Hu 2013]
Crystal structure in Clostridium acetobutylicum: in complex with NAD+, vapor diffusion method [Hu 2013]; structures of CaTER in apo form at 2.1 A resolution, in complex with NADH at 2.0 A resolution and in complex with NAD+ at 2.7 A resolution [Hu 2013]
Cloning in Clostridium acetobutylicum: expressed in Escherichia coli as a His-tagged fusion protein [Hu 2013]
Purification in Clostridium acetobutylicum: using Ni-NTA chromatography [Hu 2013]
Names used in Clostridium acetobutylicum: CaTER [Hu 2013]; TER [Hu 2013]; trans-2-enoyl-CoA reductase [Hu 2013]; trans-2-enoyl-CoA reductases [Hu 2013]

References:
[Inui 1986] Inui, H.; Miyatake, K.; Nakano, Y.; Kitaoka, S. Purification and some properties of short chain-length specific trans-2-enoyl-CoA reductase in mitochondria of Euglena gracilis (1986), J. Biochem., 100, 995-1000.
[Inui 1984] Inui, H.; Miyatake, K.; Nakano, Y.; Kitaoka, S. Fatty acid synthesis in mitochondria of Euglena gracilis (1984), Eur. J. Biochem., 142, 121-126.
[Hoffmeister 2005] Hoffmeister, M.; Piotrowski, M.; Nowitzki, U.; Martin, W. Mitochondrial trans-2-enoyl-CoA reductase of wax ester fermentation from Euglena gracilis defines a new family of enzymes involved in lipid synthesis (2005), J. Biol. Chem., 280, 4329-4338.
[Tucci 2007] Tucci, S.; Martin, W. A novel prokaryotic trans-2-enoyl-CoA reductase from the spirochete Treponema denticola (2007), FEBS Lett., 581, 1561-1566.
[Hu 2013] Hu, K.; Zhao, M.; Zhang, T.; Zha, M.; Zhong, C.; Jiang, Y.; Ding, J. Structures of trans-2-enoyl-CoA reductases from Clostridium acetobutylicum and Treponema denticola: insights into the substrate specificity and the catalytic mechanism (2013), Biochem. J., 449, 79-89.
[Bond-Watts 2012] Bond-Watts, B.B.; Weeks, A.M.; Chang, M.C. Biochemical and structural characterization of the trans-enoyl-CoA reductase from Treponema denticola (2012), Biochemistry, 51, 6827-6837.
[Schadeweg 2016] Schadeweg, V.; Boles, E. Increasing n-butanol production with Saccharomyces cerevisiae by optimizing acetyl-CoA synthesis, NADH levels and trans-2-enoyl-CoA reductase expression (2016), Biotechnol. Biofuels, 9, 257.
[Tomiyama 2019] Tomiyama, T.; Goto, K.; Tanaka, Y.; Maruta, T.; Ogawa, T.; Sawa, Y.; Ito, T.; Ishikawa, T. A major isoform of mitochondrial trans-2-enoyl-CoA reductase is dispensable for wax ester production in Euglena gracilis under anaerobic conditions (2019), PLoS ONE, 14, e0210755 .